RHOXF2: innate immunity interactions
Curated in InnateDB. Organism: Homo sapiens.

- AES interacts with RHOXF2 (physical association). two hybrid, PMID 25416956
- CHAC1 interacts with RHOXF2 (physical association). pull down, T cell, embryonic kidney cell line, PMID 16189514; affinity chromatography technology, PMID 16189514
- EFEMP2 interacts with RHOXF2 (physical association). pull down, T cell, embryonic kidney cell line, PMID 16189514; affinity chromatography technology, PMID 16189514
- PLOD3 interacts with RHOXF2 (physical association). pull down, T cell, embryonic kidney cell line, PMID 16189514; affinity chromatography technology, PMID 16189514